Relations of Homo sapiens TTC7A in Comparative Toxicogenomics Database, through Pathway Commons
Pathway Commons computed the links between genes from records about chemicals. Many just mean that two genes share a chemical or a treatment in the cited papers.

TTC7A has its expression controlled by PPARA [PMID 19710929].
TTC7A is affected by 5-aza-2'-deoxycytidine [PMID 21095227]; Aflatoxin B2 alpha [PMID 30157460]; Arsenic [PMID 18414638]; FR900359 [PMID 37730182]; S-(1,2-dichlorovinyl)-L-cysteine [PMID 35811015]; T-2 toxin [PMID 34581912]; acrylamide [PMID 32763439]; aflatoxin B1 [PMID 30157460]; benzo[a]pyrene [PMID 32234424]; bisphenol A [PMID 31601247]; bortezomib [PMID 20977926]; doxorubicin [PMID 29803840]; folic acid [PMID 21867686]; lead(0) [PMID 19921347]; lipopolysaccharide [PMID 35811015]; methyl methanesulfonate [PMID 23649840]; paracetamol [PMID 22230336, 33387578]; pirinixic acid [PMID 19710929]; sodium arsenite [PMID 21925251]; sulforaphane [PMID 31838189]; sunitinib [PMID 31533062].